Reaction: dAMP isomerase (4'-phospho-dehydrooxetanocin-forming)
KEGG reaction R13375

[Equation]
dAMP + S-Adenosyl-L-methionine <=> 4'-Phospho-dehydrooxetanocin + 5'-Deoxyadenosine + L-Methionine

[Compounds]
* S-Adenosyl-L-methionine (C00019, C15H22N6O5S)
* L-Methionine (C00073, C5H11NO2S)
* dAMP (C00360, C10H14N5O6P)
* 5'-Deoxyadenosine (C05198, C10H13N5O3)
* 4'-Phospho-dehydrooxetanocin (C22959)

[Enzymes]
* 4'-phospho-dehydrooxetanocin synthase (EC 5.3.99.13)

[Comment]
* two-step reaction (see R13373+R13374)
